Text mining of the figure suggests these Homo sapiens genes: CNDP2, AGL, PGM1, GSS, MGST3, GSTA3, GSTT2, GSTK1, GSTP1, GSTM1, GSTM5, IDH1, IDH2, GPX1, GPX4, NNT

Caption: Glutathione metabolism. Proteomic analysis revealed prevalence of GSH synthesis and consumption in female hippocampus. The glutathione redox cycling catalyzed by GPx and GR is dependent on NADPH as a supplier of reducing equivalents, constantly regenerated mainly by pentose phosphate pathway. The differentially expressed proteins revealed by proteomics in organotypic hippocampal slice culture are highlighted in pink (increased abundance in female) and blue (increased abundance in males). For more details, see Supplementary Dataset . Statistical analyses were performed by using Student's t test followed by multiple testing corrections using the Benjamini–Hochberg procedure for false discovery rate (n = 5 biological replicates, each containing 3 slices).
Paper: In-depth quantitative proteomic characterization of organotypic hippocampal slice culture reveals sex-specific differences in biochemical pathways. Simone Nardin Weis, et al. Sci Rep. 2021;11:2560. PMC7844295, F3
Pathway figure: Glutathione metabolism
